pnpla3 (ZFIN:ZDB-GENE-040718-27)
Organism: Danio rerio
Type: Gene Ontology causal activity model

Annotated activities:
- pnpla3 acts causally upstream of or within liver development [PMID 23813869]